Pathway figure: Hypothetical ‘super pathway’ not stratified for cell type illustrating known direct interactions between the 892 PD priority genes (regulation, expression and promoter binding only)
Paper: Towards a pathway definition of Parkinson’s disease: a complex disorder with links to cancer, diabetes and inflammation. Linda B. Moran, et al. Neurogenetics. 2008 Feb;9(1):1-13. PMC2238789, F3
Automatic matches of the figure's words to Homo sapiens gene names (unchecked): RELN, ACHE, ADAM23, TF, PCSK1, DLD, SYT3, GNAO1, VAMP2, DNM1, GEM, CDC42, CACNA1B, SNAP25, SLC6A3, ARHGEF9, AMPH, YWHAZ, GSK3B, NEFL, HSPA1A, SNCA, NEFH, TH, RTN1, SNCG, RAB11A, HSPA1B, SNCB, NAPG
Automatic matches of the figure's words to Mus musculus gene names (unchecked): gp, Reln, Ache, Adam23, Pcsk1, Dld, Syt3, Gnao1, Vamp2, Dnm1, Ftm2, Gem, Cdc42, Cacna1b, Snap25, Slc6a3, Arhgef9, Amph, Ywhaz, Gsk3b, Nefl, Hspa1a, Snca, Nefh, Th, Rtn1, Sncg, Rab11a, Hspa1b, Sncb, Napg

Caption: Hypothetical ‘super pathway’ not stratified for cell type illustrating known direct interactions between the 892 PD priority genes (regulation, expression and promoter binding only). A total of 417 interactions (relations) are shown and any unlinked entities were removed. Display style: by effect; cellular layout; colour codes: promoter binding, violet; green, positive regulation; red, negative regulation; grey and/or broken lines, unknown (Resnet 5.0 database, unedited). Blue shading around selected genes indicates their involvement in the cellular process and disease conditions depicted in Fig. a and b, respectively. Permutations of this figure with hyperlinks are provided online as SI_Figures_4a-c
